Reaction: H2O2 + 4-Chlorophenol <-> H2O + 4-Chlorocatechol (SABIO-RK)
MetaNetX Reaction: MNXR132833

Agaricus bisporus: monophenol monooxygenase (EC 1.14.18.1), PPO2 (O42713). Source: Kinetic evaluation of catalase and peroxygenase activities of tyrosinase (PMID 15350140).
  - H2O2 + 4-Chlorophenol => 4-Chlorocatechol + H2O; rate law Michaelis-Menten; pH 7, 25 °C; Vmax 2.1e-08 M s^-1, concentration(unknown compound) 1.35e-07 M, concentration(H2O2) 4.96e-05 M, Km(4-Chlorophenol) 1.7e-05 M, concentration(4-Chlorophenol) 0.000117 M